Caption: The Mre11 complex and Chk2 in apoptosis and tumor suppression. (A) The Mre11 complex (MRN) functions at multiple stages in apoptotic signaling; the activation of ATM, which is impaired by the Mre11ATLD1 allele, and the promotion of ATM activity by the C-terminal domain of Nbs1 that is deleted in the Nbs1ΔC allele. ATM phosphorylates Chk2 and this requires the Mre11 complex, but Chk2 promotes apoptosis in the absence of ATM, defining a parallel pathway. , (B) The influence of the Mre11 complex and Chk2 on tumorigenesis. Alleles that impair the metabolism of DNA replication associated breaks in S and G2 (Mre11ATLD1, Nbs1ΔB or Brca1Δ or Δ11) predispose tumors in the absence of Chk2.,, DSBs arising from the deficient repair of programmed breaks, as in DNA-PKcs deficient mice (Prkdcscid), are not sufficient to promote tumorigenesis in the absence of Chk2. The G1/S and G2/M checkpoints are indicated in red.
Paper: Working together and apart. Travis H. Stracker, et al. Cell Cycle. ;7(23):3618-3621. PMC2994099, Figure 1
Pathway figure: The Mre11 complex and Chk2 in apoptosis and tumor suppression
